Cisplatin (part 6 of 8)
Rattus norvegicus, Comparative Toxicogenomics Database, MeSH D002945

- naringin inhibits the reaction [Cisplatin results in increased hydrogen peroxide biosynthetic process], in Kidney (PMID 26612654)
- 2-tert-butylhydroquinone inhibits the reaction [[Cisplatin affects hydrogen peroxide metabolic process] which results in increased abundance of Hydrogen Peroxide], in Testis (PMID 32565124)
- 2-tert-butylhydroquinone inhibits the reaction [[Cisplatin affects hydrogen peroxide metabolic process] which results in increased abundance of Hydrogen Peroxide], in Epididymis (PMID 32565124)
- Cisplatin affects hydrogen peroxide metabolic process, in Testis (PMID 32565124)
- Cisplatin affects hydrogen peroxide metabolic process, in Epididymis (PMID 32565124)
- [Cisplatin affects hydrogen peroxide metabolic process] which results in increased abundance of Hydrogen Peroxide, in Testis (PMID 32565124)
- [Cisplatin affects hydrogen peroxide metabolic process] which results in increased abundance of Hydrogen Peroxide, in Epididymis (PMID 32565124)
- 2-tert-butylhydroquinone inhibits the reaction [Cisplatin results in increased inflammatory response], in Testis (PMID 32565124)
- 6-chloro-2,3,4,9-tetrahydro-1H-carbazole-1-carboxamide inhibits the reaction [betanin inhibits the reaction [Cisplatin results in increased inflammatory response]], in Liver (PMID 33661552)
- betanin inhibits the reaction [Cisplatin results in increased inflammatory response], in Liver (PMID 33661552)
- Cisplatin results in increased inflammatory response, in Kidney (PMID 29216766, 32418911)
- Cisplatin results in increased inflammatory response, in Liver (PMID 32259551, 33661552, 36270770)
- Cisplatin results in increased inflammatory response, in Testis (PMID 32565124)
- Cisplatin results in increased inflammatory response, in Ovary (PMID 33587916)
- Cisplatin results in increased inflammatory response, in Endometrium (PMID 33587916)
- crocin inhibits the reaction [Cisplatin results in increased inflammatory response], in Liver (PMID 32259551)
- ferulic acid inhibits the reaction [Cisplatin results in increased inflammatory response], in Liver (PMID 36270770)
- Omeprazole inhibits the reaction [Cisplatin results in increased inflammatory response], in Kidney (PMID 32418911)
- Cisplatin results in increased lactate dehydrogenase activity, in Liver (PMID 33832332)
- Cisplatin results in increased lactate dehydrogenase activity, in Serum (PMID 29852128)
- thymoquinone inhibits the reaction [Cisplatin results in increased lactate dehydrogenase activity], in Liver (PMID 33832332)
- Venlafaxine Hydrochloride inhibits the reaction [Cisplatin results in increased lactate dehydrogenase activity], in Serum (PMID 29852128)
- 2-benzylidene-4-phenyl-1,3-diselenole inhibits the reaction [Cisplatin results in decreased L-ascorbic acid biosynthetic process], in Kidney (PMID 23229315)
- Cisplatin results in decreased L-ascorbic acid biosynthetic process, in Kidney (PMID 23229315, 25737657, 26612654)
- naringin inhibits the reaction [Cisplatin results in decreased L-ascorbic acid biosynthetic process], in Kidney (PMID 26612654)
- Quercetin inhibits the reaction [Cisplatin results in decreased L-ascorbic acid biosynthetic process], in Kidney (PMID 25737657)
- Cisplatin affects L-ascorbic acid metabolic process, in Corpus Striatum (PMID 26120027)
- [Cisplatin affects L-ascorbic acid metabolic process] which results in decreased abundance of Ascorbic Acid, in Corpus Striatum (PMID 26120027)
- naringin inhibits the reaction [Cisplatin affects L-ascorbic acid metabolic process], in Corpus Striatum (PMID 26120027)
- naringin inhibits the reaction [[Cisplatin affects L-ascorbic acid metabolic process] which results in decreased abundance of Ascorbic Acid], in Corpus Striatum (PMID 26120027)
- Cisplatin results in increased L-aspartate:2-oxoglutarate aminotransferase activity, in Plasma (PMID 30125553)
- Cisplatin results in increased L-aspartate:2-oxoglutarate aminotransferase activity, in Serum (PMID 32259551, 33393703, 33832332)
- Cisplatin results in increased L-aspartate:2-oxoglutarate aminotransferase activity, in Blood (PMID 32860823)
- Cisplatin results in increased L-aspartate:2-oxoglutarate aminotransferase activity, in Testis (PMID 36122812)
- crocin inhibits the reaction [Cisplatin results in increased L-aspartate:2-oxoglutarate aminotransferase activity], in Serum (PMID 32259551)
- diphenyldiselenide inhibits the reaction [Cisplatin results in increased L-aspartate:2-oxoglutarate aminotransferase activity], in Blood (PMID 32860823)
- ebselen inhibits the reaction [Cisplatin results in increased L-aspartate:2-oxoglutarate aminotransferase activity], in Blood (PMID 32860823)
- [epigallocatechin gallate co-treated with coenzyme Q10] inhibits the reaction [Cisplatin results in increased L-aspartate:2-oxoglutarate aminotransferase activity], in Serum (PMID 33393703)
- ferulic acid inhibits the reaction [Cisplatin results in increased L-aspartate:2-oxoglutarate aminotransferase activity], in Serum (PMID 36270770)
- Rivaroxaban inhibits the reaction [Cisplatin results in increased L-aspartate:2-oxoglutarate aminotransferase activity], in Testis (PMID 36122812)
- thymoquinone inhibits the reaction [Cisplatin results in increased L-aspartate:2-oxoglutarate aminotransferase activity], in Serum (PMID 33832332)
- Cisplatin results in increased leukocyte migration involved in inflammatory response, in Bile Ducts, Monocytes (PMID 28371137)
- Cisplatin results in increased leukocyte migration involved in inflammatory response, in Kidney Tubules (PMID 39978533)
- Cisplatin results in increased leukocyte migration involved in inflammatory response, in Kidney (PMID 39182635, 39645019)
- [Cisplatin results in increased leukocyte migration involved in inflammatory response] which results in increased activity of MPO protein, in Kidney Tubules (PMID 39978533)
- Grape Seed Proanthocyanidins inhibits the reaction [Cisplatin results in increased leukocyte migration involved in inflammatory response], in Bile Ducts, Monocytes (PMID 28371137)
- theaflavin inhibits the reaction [[Cisplatin results in increased leukocyte migration involved in inflammatory response] which results in increased activity of MPO protein], in Kidney Tubules (PMID 39978533)
- 2-tert-butylhydroquinone inhibits the reaction [[Cisplatin affects lipid catabolic process] which results in increased abundance of Thiobarbituric Acid Reactive Substances], in Testis (PMID 32565124)
- 2-tert-butylhydroquinone inhibits the reaction [[Cisplatin affects lipid catabolic process] which results in increased abundance of Thiobarbituric Acid Reactive Substances], in Epididymis (PMID 32565124)
- 7-hydroxycoumarin inhibits the reaction [[Cisplatin affects lipid catabolic process] which results in increased abundance of Malondialdehyde], in Kidney (PMID 33522649)
- Cisplatin affects lipid catabolic process, in Liver (PMID 32860823)
- Cisplatin affects lipid catabolic process, in Testis (PMID 32565124, 33757793, 34047436)
- Cisplatin affects lipid catabolic process, in Epididymis (PMID 32565124)
- Cisplatin affects lipid catabolic process, in Kidney (PMID 29216766, 33522649)
- Cisplatin affects lipid catabolic process, in Ovary (PMID 33587916)
- Cisplatin affects lipid catabolic process, in Uterus (PMID 33587916)
- Cisplatin affects lipid catabolic process, in Liver, Mitochondria (PMID 33393703)
- [Cisplatin affects lipid catabolic process] which results in increased abundance of Malondialdehyde, in Ovary (PMID 33587916)
- [Cisplatin affects lipid catabolic process] which results in increased abundance of Malondialdehyde, in Uterus (PMID 33587916)
- [Cisplatin affects lipid catabolic process] which results in increased abundance of Malondialdehyde, in Testis (PMID 33757793, 34047436)
- [Cisplatin affects lipid catabolic process] which results in increased abundance of Malondialdehyde, in Kidney (PMID 29216766, 33522649)
- [Cisplatin affects lipid catabolic process] which results in increased abundance of Malondialdehyde, in Liver, Mitochondria (PMID 33393703)
- [Cisplatin affects lipid catabolic process] which results in increased abundance of Thiobarbituric Acid Reactive Substances, in Testis (PMID 32565124)
- [Cisplatin affects lipid catabolic process] which results in increased abundance of Thiobarbituric Acid Reactive Substances, in Epididymis (PMID 32565124)
- [Cisplatin affects lipid catabolic process] which results in increased abundance of Thiobarbituric Acid Reactive Substances, in Liver (PMID 32860823)
- Cisplatin results in increased lipid catabolic process, in Kidney (PMID 25737657, 26612654, 26961486)
- Cisplatin results in increased lipid catabolic process, in Liver (PMID 28371137)
- Cisplatin results in increased lipid catabolic process, in Liver, Mitochondria (PMID 17604343)
- diphenyldiselenide inhibits the reaction [[Cisplatin affects lipid catabolic process] which results in increased abundance of Thiobarbituric Acid Reactive Substances], in Liver (PMID 32860823)
- ebselen inhibits the reaction [[Cisplatin affects lipid catabolic process] which results in increased abundance of Thiobarbituric Acid Reactive Substances], in Liver (PMID 32860823)
- [epigallocatechin gallate co-treated with coenzyme Q10] inhibits the reaction [[Cisplatin affects lipid catabolic process] which results in increased abundance of Malondialdehyde], in Liver, Mitochondria (PMID 33393703)
- Grape Seed Proanthocyanidins inhibits the reaction [Cisplatin results in increased lipid catabolic process], in Liver (PMID 28371137)
- naringin inhibits the reaction [Cisplatin results in increased lipid catabolic process], in Kidney (PMID 26612654)
- Omeprazole inhibits the reaction [Cisplatin results in increased lipid catabolic process], in Kidney (PMID 30452898)
- Plant Extracts inhibits the reaction [Cisplatin results in increased lipid catabolic process], in Kidney (PMID 26961486)
- Quercetin inhibits the reaction [Cisplatin results in increased lipid catabolic process], in Kidney (PMID 25737657)
- Resveratrol inhibits the reaction [[Cisplatin affects lipid catabolic process] which results in increased abundance of Malondialdehyde], in Ovary (PMID 33587916)
- Resveratrol inhibits the reaction [[Cisplatin affects lipid catabolic process] which results in increased abundance of Malondialdehyde], in Uterus (PMID 33587916)
- Roflumilast inhibits the reaction [[Cisplatin affects lipid catabolic process] which results in increased abundance of Malondialdehyde], in Testis (PMID 33757793)
- Silymarin inhibits the reaction [Cisplatin results in increased lipid catabolic process], in Kidney (PMID 27616468)
- tangeretin inhibits the reaction [Cisplatin results in increased lipid catabolic process], in Kidney (PMID 27616468)
- tranilast inhibits the reaction [[Cisplatin affects lipid catabolic process] which results in increased abundance of Malondialdehyde], in Testis (PMID 34047436)
- vanillin inhibits the reaction [[Cisplatin affects lipid catabolic process] which results in increased abundance of Malondialdehyde], in Kidney (PMID 29216766)
- Venlafaxine Hydrochloride inhibits the reaction [Cisplatin results in increased lipid catabolic process], in Kidney (PMID 29852128)
- wogonin inhibits the reaction [Cisplatin results in increased lipid catabolic process], in Kidney (PMID 31103702)
- [Cisplatin co-treated with clemizole] results in increased lipid oxidation, in Serum (PMID 37102204)
- [[Cisplatin co-treated with clemizole] results in increased lipid oxidation] which results in increased abundance of Malondialdehyde, in Serum (PMID 37102204)
- Cisplatin results in increased lipid oxidation, in Kidney (PMID 25382014, 25640527, 34569348)
- Cisplatin results in increased lipid oxidation, in Corpus Striatum (PMID 26120027)
- Cisplatin results in increased lipid oxidation, in Testis (PMID 32621855)
- Cisplatin results in increased lipid oxidation, in Serum (PMID 30368973, 37102204)
- Cisplatin results in increased lipid oxidation, in Myoblasts, Cardiac, Cell Line (PMID 33952797)
- Cisplatin results in increased lipid oxidation, in Ovary (PMID 36567042)
- Cisplatin results in increased lipid oxidation, in Liver (PMID 33832332, 34151639)
- [Cisplatin results in increased lipid oxidation] which results in increased abundance of Malondialdehyde, in Corpus Striatum (PMID 26120027)
- [Cisplatin results in increased lipid oxidation] which results in increased abundance of Malondialdehyde, in Kidney (PMID 25382014, 34569348, 39102946)
- [Cisplatin results in increased lipid oxidation] which results in increased abundance of Malondialdehyde, in Testis (PMID 32621855)
- [Cisplatin results in increased lipid oxidation] which results in increased abundance of Malondialdehyde, in Serum (PMID 30368973, 37102204)
- [Cisplatin results in increased lipid oxidation] which results in increased abundance of Malondialdehyde, in Myoblasts, Cardiac, Cell Line (PMID 33952797)
- [Cisplatin results in increased lipid oxidation] which results in increased abundance of Malondialdehyde, in Ovary (PMID 36567042)
- [Cisplatin results in increased lipid oxidation] which results in increased abundance of Malondialdehyde, in Liver (PMID 33832332, 34151639)
- clemizole inhibits the reaction [[Cisplatin results in increased lipid oxidation] which results in increased abundance of Malondialdehyde], in Serum (PMID 37102204)
- coenzyme Q10 inhibits the reaction [Cisplatin results in increased lipid oxidation], in Kidney (PMID 25382014)
- coenzyme Q10 inhibits the reaction [[Cisplatin results in increased lipid oxidation] which results in increased abundance of Malondialdehyde], in Kidney (PMID 25382014)
- [epigallocatechin gallate co-treated with coenzyme Q10] inhibits the reaction [Cisplatin results in increased lipid oxidation], in Kidney (PMID 25382014)
- [epigallocatechin gallate co-treated with coenzyme Q10] inhibits the reaction [[Cisplatin results in increased lipid oxidation] which results in increased abundance of Malondialdehyde], in Kidney (PMID 25382014)
- epigallocatechin gallate inhibits the reaction [Cisplatin results in increased lipid oxidation], in Kidney (PMID 25382014)
- epigallocatechin gallate inhibits the reaction [[Cisplatin results in increased lipid oxidation] which results in increased abundance of Malondialdehyde], in Kidney (PMID 25382014)
- er-xian decoction inhibits the reaction [[Cisplatin results in increased lipid oxidation] which results in increased abundance of Malondialdehyde], in Ovary (PMID 36567042)
- Estradiol inhibits the reaction [[Cisplatin results in increased lipid oxidation] which results in increased abundance of Malondialdehyde], in Ovary (PMID 36567042)
- GHRL protein inhibits the reaction [[Cisplatin results in increased lipid oxidation] which results in increased abundance of Malondialdehyde], in Liver (PMID 34151639)
- Linagliptin inhibits the reaction [[Cisplatin results in increased lipid oxidation] which results in increased abundance of Malondialdehyde], in Kidney (PMID 39102946)
- naringin inhibits the reaction [Cisplatin results in increased lipid oxidation], in Corpus Striatum (PMID 26120027)
- naringin inhibits the reaction [[Cisplatin results in increased lipid oxidation] which results in increased abundance of Malondialdehyde], in Corpus Striatum (PMID 26120027)
- Plant Extracts inhibits the reaction [Cisplatin results in increased lipid oxidation], in Kidney (PMID 25640527)
- salvianolic acid B inhibits the reaction [Cisplatin results in increased lipid oxidation], in Myoblasts, Cardiac, Cell Line (PMID 33952797)
- salvianolic acid B inhibits the reaction [[Cisplatin results in increased lipid oxidation] which results in increased abundance of Malondialdehyde], in Myoblasts, Cardiac, Cell Line (PMID 33952797)
- Tadalafil inhibits the reaction [Cisplatin results in increased lipid oxidation], in Testis (PMID 32621855)
- Tadalafil inhibits the reaction [[Cisplatin results in increased lipid oxidation] which results in increased abundance of Malondialdehyde], in Testis (PMID 32621855)
- theaflavin inhibits the reaction [[Cisplatin results in increased lipid oxidation] which results in increased abundance of Malondialdehyde], in Kidney (PMID 39978533)
- thymoquinone inhibits the reaction [[Cisplatin results in increased lipid oxidation] which results in increased abundance of Malondialdehyde], in Liver (PMID 33832332)
- zinc protoporphyrin inhibits the reaction [Tadalafil inhibits the reaction [Cisplatin results in increased lipid oxidation]], in Testis (PMID 32621855)
- zinc protoporphyrin inhibits the reaction [Tadalafil inhibits the reaction [[Cisplatin results in increased lipid oxidation] which results in increased abundance of Malondialdehyde]], in Testis (PMID 32621855)
- Cisplatin results in decreased locomotion involved in locomotory behavior (PMID 38437957)
- [Gabapentin co-treated with Cisplatin] affects locomotion involved in locomotory behavior (PMID 28962077)
- [[Gabapentin co-treated with Cisplatin] affects locomotion involved in locomotory behavior] which results in decreased neuromuscular process controlling balance (PMID 28962077)
- Ondansetron inhibits the reaction [Cisplatin results in decreased locomotion involved in locomotory behavior] (PMID 38437957)
- Cisplatin results in decreased malate dehydrogenase activity, in Liver (PMID 33832332)
- thymoquinone inhibits the reaction [Cisplatin results in decreased malate dehydrogenase activity], in Liver (PMID 33832332)
- Cisplatin results in increased malic enzyme activity, in Liver (PMID 33832332)
- thymoquinone inhibits the reaction [Cisplatin results in increased malic enzyme activity], in Liver (PMID 33832332)
- Cisplatin affects mechanosensory behavior, in Foot (PMID 28962077)
- Cisplatin results in increased membrane lipid catabolic process, in Kidney (PMID 12815610, 15027813)
- Cisplatin results in increased membrane lipid catabolic process, in Kidney Cortex (PMID 1812305)
- Deferoxamine inhibits the reaction [Cisplatin results in increased membrane lipid catabolic process], in Kidney Cortex (PMID 1812305)
- Deferoxamine inhibits the reaction [Cisplatin results in increased membrane lipid catabolic process], in Kidney (PMID 15027813)
- Gum Arabic inhibits the reaction [Cisplatin results in increased membrane lipid catabolic process], in Kidney (PMID 12815610)
- Cisplatin results in increased mitochondrial depolarization, in Liver, Mitochondrial Membranes (PMID 33393703)
- [epigallocatechin gallate co-treated with coenzyme Q10] inhibits the reaction [Cisplatin results in increased mitochondrial depolarization], in Liver, Mitochondrial Membranes (PMID 33393703)
- Cisplatin affects mitochondrial membrane organization, in Liver, Mitochondria (PMID 17604343)
- Cisplatin results in decreased mitochondrion morphogenesis, in Embryo, Mammalian, Ganglia, Spinal, Neurons, Cells, Cultured, Mitochondria (PMID 18809400)
- Thioctic Acid inhibits the reaction [Cisplatin results in decreased mitochondrion morphogenesis], in Embryo, Mammalian, Ganglia, Spinal, Neurons, Cells, Cultured, Mitochondria (PMID 18809400)
- Cisplatin affects mitochondrion organization, in Kidney (PMID 25598344)
- Cisplatin results in decreased mitochondrion organization, in Kidney Tubules, Proximal, Epithelial Cells (PMID 28698153)
- Curcumin inhibits the reaction [Cisplatin results in decreased mitochondrion organization], in Kidney Tubules, Proximal, Epithelial Cells (PMID 28698153)
- Cisplatin results in increased mitotic G2 DNA damage checkpoint signaling, in Kidney Tubules, Proximal, Epithelial Cells, Cell Line (PMID 26739623)
- Lovastatin inhibits the reaction [Cisplatin results in increased mitotic G2 DNA damage checkpoint signaling], in Kidney Tubules, Proximal, Epithelial Cells, Cell Line (PMID 26739623)
- Cisplatin promotes the reaction [Acetylcholine results in increased muscle contraction], in Urinary Bladder (PMID 29852128)
- Venlafaxine Hydrochloride inhibits the reaction [Cisplatin promotes the reaction [Acetylcholine results in increased muscle contraction]], in Urinary Bladder (PMID 29852128)
- Cisplatin results in decreased NADH dehydrogenase (ubiquinone) activity, in Mitochondria (PMID 28698153)
- Cisplatin results in decreased NADH dehydrogenase (ubiquinone) activity, in Liver, Mitochondria (PMID 33393703)
- Curcumin inhibits the reaction [Cisplatin results in decreased NADH dehydrogenase (ubiquinone) activity], in Mitochondria (PMID 28698153)
- [epigallocatechin gallate co-treated with coenzyme Q10] inhibits the reaction [Cisplatin results in decreased NADH dehydrogenase (ubiquinone) activity], in Liver, Mitochondria (PMID 33393703)
- acetovanillone inhibits the reaction [Cisplatin results in increased NAD(P)H oxidase H2O2-forming activity], in Heart, Mitochondria (PMID 24291008)
- Cisplatin results in increased NAD(P)H oxidase H2O2-forming activity, in Heart, Mitochondria (PMID 24291008)
- [6-chloro-2,3,4,9-tetrahydro-1H-carbazole-1-carboxamide co-treated with betanin] inhibits the reaction [Cisplatin results in increased necrotic cell death], in Hepatocytes (PMID 33661552)
- Cisplatin results in increased necrotic cell death, in Kidney Tubules (PMID 27397436, 29216766, 39978533)
- Cisplatin results in increased necrotic cell death, in Kidney Medulla (PMID 27397436)
- Cisplatin results in increased necrotic cell death, in Kidney (PMID 34569348)
- Cisplatin results in increased necrotic cell death (PMID 29852128)
- Cisplatin results in increased necrotic cell death, in Kidney Tubules, Proximal (PMID 39102946)
- Cisplatin results in increased necrotic cell death, in Hepatocytes (PMID 33393703, 33661552, 33832332)
- Cisplatin results in increased necrotic cell death, in Liver (PMID 34151639)
- [epigallocatechin gallate co-treated with coenzyme Q10] inhibits the reaction [Cisplatin results in increased necrotic cell death], in Hepatocytes (PMID 33393703)
- GHRL protein inhibits the reaction [Cisplatin results in increased necrotic cell death], in Liver (PMID 34151639)
- theaflavin inhibits the reaction [Cisplatin results in increased necrotic cell death], in Kidney Tubules (PMID 39978533)
- thymoquinone inhibits the reaction [Cisplatin results in increased necrotic cell death], in Hepatocytes (PMID 33832332)
- Ursolic Acid inhibits the reaction [Cisplatin results in increased necrotic cell death], in Kidney (PMID 34569348)
- vanillin inhibits the reaction [Cisplatin results in increased necrotic cell death], in Kidney Tubules (PMID 29216766)
- Venlafaxine Hydrochloride inhibits the reaction [Cisplatin results in increased necrotic cell death] (PMID 29852128)
- Cisplatin results in increased negative regulation of autophagy, in Liver (PMID 30291731)
- Cisplatin results in increased negative regulation of autophagy, in Kidney (PMID 30291731)
- [Cisplatin results in increased negative regulation of catalase activity] which results in decreased activity of CAT protein, in Testis (PMID 37915485)
- rhoifolin inhibits the reaction [[Cisplatin results in increased negative regulation of catalase activity] which results in decreased activity of CAT protein], in Testis (PMID 37915485)
- Cisplatin results in increased negative regulation of cell population proliferation, in HT29 Cells (PMID 30368973)
- Cisplatin results in increased negative regulation of cell population proliferation, in Myoblasts, Cardiac, Cell Line (PMID 33952797)
- salvianolic acid B inhibits the reaction [Cisplatin results in increased negative regulation of cell population proliferation], in Myoblasts, Cardiac, Cell Line (PMID 33952797)
- Cisplatin results in increased negative regulation of cellular response to oxidative stress, in Kidney (PMID 25184746)
- fisetin inhibits the reaction [Cisplatin results in increased negative regulation of cellular response to oxidative stress], in Kidney (PMID 25184746)
- Cisplatin results in increased negative regulation of eating behavior (PMID 31926187)
- Cisplatin results in increased negative regulation of flagellated sperm motility, in Spermatozoa (PMID 32621855)
- Cisplatin results in increased negative regulation of flagellated sperm motility, in Testis, Spermatozoa (PMID 37915485)
- rhoifolin inhibits the reaction [Cisplatin results in increased negative regulation of flagellated sperm motility], in Testis, Spermatozoa (PMID 37915485)
- Tadalafil inhibits the reaction [Cisplatin results in increased negative regulation of flagellated sperm motility], in Spermatozoa (PMID 32621855)
- zinc protoporphyrin inhibits the reaction [Tadalafil inhibits the reaction [Cisplatin results in increased negative regulation of flagellated sperm motility]], in Spermatozoa (PMID 32621855)
- [Cisplatin results in increased negative regulation of follicle-stimulating hormone secretion] which results in decreased abundance of FSH protein, in Plasma (PMID 37915485)
- rhoifolin inhibits the reaction [[Cisplatin results in increased negative regulation of follicle-stimulating hormone secretion] which results in decreased abundance of FSH protein], in Plasma (PMID 37915485)
- Cisplatin results in increased negative regulation of glucose import, in Ear, Hair Cells, Auditory, Outer (PMID 36800006)
- Metformin inhibits the reaction [Cisplatin results in increased negative regulation of glucose import], in Ear, Hair Cells, Auditory, Outer (PMID 36800006)
- bisphenol A diglycidyl ether inhibits the reaction [sinapinic acid inhibits the reaction [Cisplatin results in increased negative regulation of glutathione biosynthetic process]], in Kidney (PMID 32742113)
- Cisplatin results in increased negative regulation of glutathione biosynthetic process, in Kidney (PMID 32742113)
- sinapinic acid inhibits the reaction [Cisplatin results in increased negative regulation of glutathione biosynthetic process], in Kidney (PMID 32742113)
- Cisplatin results in increased negative regulation of glutathione peroxidase activity, in Testis (PMID 37915485)
- rhoifolin inhibits the reaction [Cisplatin results in increased negative regulation of glutathione peroxidase activity], in Testis (PMID 37915485)
- Cisplatin results in increased negative regulation of intestinal absorption, in Intestine, Small (PMID 33965372)
- [Cisplatin results in increased negative regulation of intestinal absorption] which results in decreased uptake of Gatifloxacin, in Intestine, Small (PMID 33965372)
- [Cisplatin results in increased negative regulation of intestinal absorption] which results in decreased uptake of Methylprednisolone, in Duodenum (PMID 33965372)
- [Cisplatin results in increased negative regulation of intestinal absorption] which results in decreased uptake of Methylprednisolone, in Jejunum (PMID 33965372)
- Verapamil inhibits the reaction [Cisplatin results in increased negative regulation of intestinal absorption], in Intestine, Small (PMID 33965372)
- Verapamil inhibits the reaction [[Cisplatin results in increased negative regulation of intestinal absorption] which results in decreased uptake of Gatifloxacin], in Intestine, Small (PMID 33965372)
- Verapamil inhibits the reaction [[Cisplatin results in increased negative regulation of intestinal absorption] which results in decreased uptake of Methylprednisolone], in Duodenum (PMID 33965372)
- Verapamil inhibits the reaction [[Cisplatin results in increased negative regulation of intestinal absorption] which results in decreased uptake of Methylprednisolone], in Jejunum (PMID 33965372)
- [Cisplatin results in increased negative regulation of luteinizing hormone secretion] which results in decreased abundance of LHB protein, in Plasma (PMID 37915485)
- rhoifolin inhibits the reaction [[Cisplatin results in increased negative regulation of luteinizing hormone secretion] which results in decreased abundance of LHB protein], in Plasma (PMID 37915485)
- Cisplatin results in increased negative regulation of mitochondrial membrane potential, in Mitochondria (PMID 28698153)
- Curcumin inhibits the reaction [Cisplatin results in increased negative regulation of mitochondrial membrane potential], in Mitochondria (PMID 28698153)
- Cisplatin results in increased negative regulation of multicellular organism growth, in Body Regions (PMID 31926187)
- Cisplatin results in increased negative regulation of neuron projection development, in Ganglia, Spinal, Cells, Cultured (PMID 28115644)
- Cisplatin results in increased negative regulation of organ growth, in Testis (PMID 32621855)
- Cisplatin results in increased negative regulation of organ growth, in Epididymis (PMID 32621855)
- Tadalafil inhibits the reaction [Cisplatin results in increased negative regulation of organ growth], in Testis (PMID 32621855)
- Tadalafil inhibits the reaction [Cisplatin results in increased negative regulation of organ growth], in Epididymis (PMID 32621855)
- zinc protoporphyrin inhibits the reaction [Tadalafil inhibits the reaction [Cisplatin results in increased negative regulation of organ growth]], in Testis (PMID 32621855)
- zinc protoporphyrin inhibits the reaction [Tadalafil inhibits the reaction [Cisplatin results in increased negative regulation of organ growth]], in Epididymis (PMID 32621855)
- [citrus pectin co-treated with Cisplatin] results in increased negative regulation of oxidative phosphorylation, in Heart, Mitochondria (PMID 38522819)
- Cisplatin results in increased negative regulation of superoxide dismutase activity, in Myoblasts, Cardiac, Cell Line (PMID 33952797)
- Cisplatin results in increased negative regulation of superoxide dismutase activity, in Testis (PMID 37915485)
- rhoifolin inhibits the reaction [Cisplatin results in increased negative regulation of superoxide dismutase activity], in Testis (PMID 37915485)
- salvianolic acid B inhibits the reaction [Cisplatin results in increased negative regulation of superoxide dismutase activity], in Myoblasts, Cardiac, Cell Line (PMID 33952797)
